bmo-miR-278-3p
Bombyx mori, miRTarBase

Content: experimentally tested microRNA to target interactions; genes are those of the organism named

Repressed targets with strong evidence (1):
- IBP2 (insulin-related peptide binding protein): Luciferase reporter assay, qRT-PCR; PMID 26348138
